Caption: Alanine is biosynthesized through the action of the ALT1-encoded aminotransferase (1). It is proposed that alanine is also synthesized through the irreversible action of glutamine aminotransferase (2), which belongs to the ω-amidase pathway, this enzyme catabolizes glutamine to α-ketoglutaramate leading to the formation of NH4 and α-ketoglutarate (3). Dashed lines indicate that TCA cycle enzymes are inactive when grown on glucose as the sole carbon source, except those leading to the replenishment of α-ketoglutarate.
Paper: Paralogous ALT1 and ALT2 Retention and Diversification Have Generated Catalytically Active and Inactive Aminotransferases in Saccharomyces cerevisiae . Georgina Peñalosa-Ruiz, et al. PLoS One. 2012;7(9):e45702. PMC3458083, F1
Pathway figure: Paralogous ALT1 and ALT2 Retention and Diversification Have Generated Catalytically Active and Inactive Aminotransferases in Saccharomyces cerevisiae
